Fatty acid biosynthesis in Bacillus cereus (strain ZK / E33L)

Class: Lipid metabolism

Member: Acyl carrier protein, gene acpP (BCE33L3609), UniProt Q636H6
  Location: Cytoplasm
  Function: Carrier of the growing fatty acid chain in fatty acid biosynthesis.
  Evidence for the pathway: by sequence model
